Nitric Oxide
Cavia, Comparative Toxicogenomics Database, MeSH D009569

Effects on cell and tissue processes:
- [sodium arsenite results in increased reactive oxygen species metabolic process] which results in increased abundance of Nitric Oxide, in Brain, Neurons, Cells, Cultured (PMID 23376091)
